N-(14,15-epoxy-5Z,8Z,11Z-eicosatrienoyl)-ethanolamine (cpd37657) in ModelSEED biochemistry

formula C22H37NO3, charge 0; SMILES CCCCCC1OC1C/C=C\C/C=C\C/C=C\CCCC(=O)NCCO; InChIKey WYVHLKMCZZDTOU-ILYOTBPNSA-N

Synonyms: (5Z,8Z,11Z)-N-(2-hydroxyethyl)-13-(3-pentyloxiran-2-yl)trideca-5,8,11-trienamide; 14(15)-EET-EA; 14(15)-EpETrE-EA; 14,15-EET-EA; 14,15-epoxy-5,8,11-icosatrienoic acid ethanolamide; N-[(5Z,8Z,11Z)-14,15-epoxyicosatrienoyl]ethanolamine; N-(14,15-epoxy-5Z,8Z,11Z-icosatrienoyl)ethanolamine

MetaCyc CPD66-111; ChEBI 136991

Formed in:
- O2 + Anandamide + reduced [NADPH--hemoprotein reductase] <=> H2O + H+ + N-(14,15-epoxy-5Z,8Z,11Z-eicosatrienoyl)-ethanolamine + oxidized [NADPH--hemoprotein reductase] (rxn53432)
- O2 + Anandamide + Reduced flavin <=> H2O + H+ + Flavin + N-(14,15-epoxy-5Z,8Z,11Z-eicosatrienoyl)-ethanolamine (rxn59885)